Organism: Mus musculus
Source: miRTarBase
Content: experimentally tested microRNA to target interactions; genes are those of the organism named

Weak evidence from HITS-CLIP聽, PMID 24038734 (1):
Map1b

microRNA: hsa-miR-520d-3p
